NagC regulon
Edwardsiella tarda EIB202, RegPrecise 3

Biological process: N-acetylglucosamine utilization
Effector: N-acetylglucosamine-6-phosphate
Regulator family: ROK
Regulator locus tag: ETAE_2619
Regulog: NagC - Enterobacteriales
Regulator type: Transcription factor
Regulation mode: repressor (activator)
Size: 7 genes in 3 operons
Method: comparative genomics reconstruction; positions are relative to the first gene's start codon

Regulated operons:
Operon nagE
  Site: TTTAATTTGCGGAGAAAAATAAT at -127 (score 5.6)
  nagE (ETAE_2616): PTS system, N-acetylglucosamine-specific IIABC component
Operon nagB-nagA-nagC
  Sites: ATTATTTTTCTCCGCAAATTAAA at -221 (score 5.6); CTTATTTTATCATTCGAAAAATC at -127 (score 4.6)
  nagB (ETAE_2617): Glucosamine-6-phosphate deaminase (EC 3.5.99.6)
  nagA (ETAE_2618): N-acetylglucosamine-6-phosphate deacetylase (EC 3.5.1.25)
  nagC (ETAE_2619): N-acetylglucosamine-6P-responsive transcriptional repressor NagC, ROK family
Operon manX-manY-manZ
  Site: TTTTTTTTACTGACTAAAATAAA at -242 (score 5.1)
  manX (ETAE_1559): PTS system, mannose-specific IIAB component
  manY (ETAE_1558): PTS system, mannose-specific IIc component
  manZ (ETAE_1557): PTS system, mannose-specific IID component
